Candidate Homo sapiens genes, from OCR of the figure and alias matching: HK1, DAO, GAA, MAOB, MAOA, PYGM, AMY1A

Caption: Active compound–overlapping target-metabolic pathway potential biomarker interaction network. Purple triangle: active compounds; green diamond: targets; blue V: metabolic pathways; red circle: potential biomarkers. The bigger nodes represent greater degrees.
Paper: Integrated network pharmacology and hepatic metabolomics to reveal the mechanism of Acanthopanax senticosus against major depressive disorder. Xinyi Gu, et al. Front Cell Dev Biol. 2022;10:900637. PMC9389016, F7
Pathway figure: Integrated network pharmacology and hepatic metabolomics to reveal the mechanism of Acanthopanax senticosus against major depressive disorder
